Left side:
- 4 x (R)-3-phenyllactate: CHEBI:11009; formula C9H9O3, charge -1; SMILES O=C([O-])[C@H](O)Cc1ccccc1
- 4 x L-leucine [L-leucine zwitterion]: CHEBI:57427; formula C6H13NO2, charge 0; SMILES CC(C)C[C@H]([NH3+])C(=O)[O-]
- 4 x S-adenosyl-L-methionine [S-adenosyl-L-methionine zwitterion]: CHEBI:59789; formula C15H23N6O5S, charge 1; SMILES C[S+](CC[C@H]([NH3+])C(=O)[O-])C[C@H]1O[C@@H](n2cnc3c(N)ncnc32)[C@H](O)[C@@H]1O
- 8 x ATP [ATP(4−)]: CHEBI:30616; formula C10H12N5O13P3, charge -4; SMILES Nc1ncnc2c1ncn2[C@@H]1O[C@H](COP(=O)([O-])OP(=O)([O-])OP(=O)([O-])[O-])[C@@H](O)[C@H]1O
Right side:
- PF1022B: CHEBI:180462; formula C64H84N4O12, charge 0; SMILES CC(C)C[C@H]1C(=O)O[C@H](Cc2ccccc2)C(=O)N(C)[C@@H](CC(C)C)C(=O)O[C@H](Cc2ccccc2)C(=O)N(C)[C@@H](CC(C)C)C(=O)O[C@H](Cc2ccccc2)C(=O)N(C)[C@@H](CC(C)C)C(=O)O[C@H](Cc2ccccc2)C(=O)N1C
- 8 x AMP [adenosine 5'-monophosphate(2−)]: CHEBI:456215; formula C10H12N5O7P, charge -2; SMILES Nc1ncnc2c1ncn2[C@@H]1O[C@H](COP(=O)([O-])[O-])[C@@H](O)[C@H]1O
- 8 x diphosphate [diphosphate(3−)]: CHEBI:33019; formula HO7P2, charge -3; SMILES O=P([O-])([O-])OP(=O)([O-])O
- 8 x H(+) [hydron]: CHEBI:15378; formula H, charge 1; SMILES [H+]
- 4 x S-adenosyl-L-homocysteine [S-adenosyl-L-homocysteine zwitterion]: CHEBI:57856; formula C14H20N6O5S, charge 0; SMILES Nc1ncnc2c1ncn2[C@@H]1O[C@H](CSCC[C@H]([NH3+])C(=O)[O-])[C@@H](O)[C@H]1O
Reaction SMILES (left to right): O=C([O-])[C@H](O)CC1=CC=CC=C1.O=C([O-])[C@H](O)CC1=CC=CC=C1.O=C([O-])[C@H](O)CC1=CC=CC=C1.O=C([O-])[C@H](O)CC1=CC=CC=C1.CC(C)C[C@H]([NH3+])C(=O)[O-].CC(C)C[C@H]([NH3+])C(=O)[O-].CC(C)C[C@H]([NH3+])C(=O)[O-].CC(C)C[C@H]([NH3+])C(=O)[O-].C[S+](CC[C@H]([NH3+])C(=O)[O-])C[C@H]1O[C@@H](N2C=NC3=C2N=CN=C3N)[C@H](O)[C@@H]1O.C[S+](CC[C@H]([NH3+])C(=O)[O-])C[C@H]1O[C@@H](N2C=NC3=C2N=CN=C3N)[C@H](O)[C@@H]1O.C[S+](CC[C@H]([NH3+])C(=O)[O-])C[C@H]1O[C@@H](N2C=NC3=C2N=CN=C3N)[C@H](O)[C@@H]1O.C[S+](CC[C@H]([NH3+])C(=O)[O-])C[C@H]1O[C@@H](N2C=NC3=C2N=CN=C3N)[C@H](O)[C@@H]1O.NC1=NC=NC2=C1N=CN2[C@@H]1O[C@H](COP(=O)([O-])OP(=O)([O-])OP(=O)([O-])[O-])[C@@H](O)[C@H]1O.NC1=NC=NC2=C1N=CN2[C@@H]1O[C@H](COP(=O)([O-])OP(=O)([O-])OP(=O)([O-])[O-])[C@@H](O)[C@H]1O.NC1=NC=NC2=C1N=CN2[C@@H]1O[C@H](COP(=O)([O-])OP(=O)([O-])OP(=O)([O-])[O-])[C@@H](O)[C@H]1O.NC1=NC=NC2=C1N=CN2[C@@H]1O[C@H](COP(=O)([O-])OP(=O)([O-])OP(=O)([O-])[O-])[C@@H](O)[C@H]1O.NC1=NC=NC2=C1N=CN2[C@@H]1O[C@H](COP(=O)([O-])OP(=O)([O-])OP(=O)([O-])[O-])[C@@H](O)[C@H]1O.NC1=NC=NC2=C1N=CN2[C@@H]1O[C@H](COP(=O)([O-])OP(=O)([O-])OP(=O)([O-])[O-])[C@@H](O)[C@H]1O.NC1=NC=NC2=C1N=CN2[C@@H]1O[C@H](COP(=O)([O-])OP(=O)([O-])OP(=O)([O-])[O-])[C@@H](O)[C@H]1O.NC1=NC=NC2=C1N=CN2[C@@H]1O[C@H](COP(=O)([O-])OP(=O)([O-])OP(=O)([O-])[O-])[C@@H](O)[C@H]1O>>CC(C)C[C@H]1C(=O)O[C@H](CC2=CC=CC=C2)C(=O)N(C)[C@@H](CC(C)C)C(=O)O[C@H](CC2=CC=CC=C2)C(=O)N(C)[C@@H](CC(C)C)C(=O)O[C@H](CC2=CC=CC=C2)C(=O)N(C)[C@@H](CC(C)C)C(=O)O[C@H](CC2=CC=CC=C2)C(=O)N1C.NC1=NC=NC2=C1N=CN2[C@@H]1O[C@H](COP(=O)([O-])[O-])[C@@H](O)[C@H]1O.NC1=NC=NC2=C1N=CN2[C@@H]1O[C@H](COP(=O)([O-])[O-])[C@@H](O)[C@H]1O.NC1=NC=NC2=C1N=CN2[C@@H]1O[C@H](COP(=O)([O-])[O-])[C@@H](O)[C@H]1O.NC1=NC=NC2=C1N=CN2[C@@H]1O[C@H](COP(=O)([O-])[O-])[C@@H](O)[C@H]1O.NC1=NC=NC2=C1N=CN2[C@@H]1O[C@H](COP(=O)([O-])[O-])[C@@H](O)[C@H]1O.NC1=NC=NC2=C1N=CN2[C@@H]1O[C@H](COP(=O)([O-])[O-])[C@@H](O)[C@H]1O.NC1=NC=NC2=C1N=CN2[C@@H]1O[C@H](COP(=O)([O-])[O-])[C@@H](O)[C@H]1O.NC1=NC=NC2=C1N=CN2[C@@H]1O[C@H](COP(=O)([O-])[O-])[C@@H](O)[C@H]1O.NC1=NC=NC2=C1N=CN2[C@@H]1O[C@H](CSCC[C@H]([NH3+])C(=O)[O-])[C@@H](O)[C@H]1O.NC1=NC=NC2=C1N=CN2[C@@H]1O[C@H](CSCC[C@H]([NH3+])C(=O)[O-])[C@@H](O)[C@H]1O.NC1=NC=NC2=C1N=CN2[C@@H]1O[C@H](CSCC[C@H]([NH3+])C(=O)[O-])[C@@H](O)[C@H]1O.NC1=NC=NC2=C1N=CN2[C@@H]1O[C@H](CSCC[C@H]([NH3+])C(=O)[O-])[C@@H](O)[C@H]1O.O=P([O-])([O-])OP(=O)([O-])O.O=P([O-])([O-])OP(=O)([O-])O.O=P([O-])([O-])OP(=O)([O-])O.O=P([O-])([O-])OP(=O)([O-])O.O=P([O-])([O-])OP(=O)([O-])O.O=P([O-])([O-])OP(=O)([O-])O.O=P([O-])([O-])OP(=O)([O-])O.O=P([O-])([O-])OP(=O)([O-])O.[H+].[H+].[H+].[H+].[H+].[H+].[H+].[H+]
Status: approved, chemically balanced.

Enzymes curated in Swiss-Prot (1 proteins, 1 organisms):
- Rosellinia sp. (Mycelia sterilia): PF 1022-synthetase (P9WEP7; physiological direction left-to-right; experimental; PMID:10751395)

Literature: PMID:10751395, PMID:19072825

These participants make up RHEA:68756: 4 (R)-3-phenyllactate + 4 L-leucine + 4 S-adenosyl-L-methionine + 8 ATP = PF1022B + 8 AMP + 4 S-adenosyl-L-homocysteine + 8 diphosphate + 8 H(+)
Comment: This reaction starts by the activation of the substrate by ATP to form substrate-adenylate. The second step is the ligation of the substrate to the carrier domain of the NRPS (nonribosomal peptide synthetase) enzyme followed by elongation and cyclisation to form the product.
